A human gene variant entry

Variations
* mutations; OmimVar: 603968

Networks
* Nucleotide excision repair (nt06502)

Diseases
* Xeroderma pigmentosum (H01428)

The variant described above: POLH mutation
KEGG variant 5429v1, Homo sapiens
Type: Loss of function
Gene: POLH  DNA polymerase eta isoform 1

References
* Albertella MR et al. A role for polymerase eta in the cellular tolerance to cisplatin-induced damage. Cancer Res 65:9799-806 (2005) doi:10.1158/0008-5472.CAN-05-1095
